DDR2 (discoidin domain receptor tyrosine kinase 2)
Signalling relations curated in SPIKE. Organism: Homo sapiens.

Member of: RTKs (family)
Interacts with: COL11A2 [PMID 17703188]; SHC1 (Y2H) [PMID 11884411]; SRC [PMID 11884411]